methylparaben
Rattus norvegicus, Comparative Toxicogenomics Database, MeSH C015358

Methylparaben results in decreased expression of mRNA:
- Amh, Foxl2, Star (PMID 22777679)
- Ppara (PMID 31472229)

Methylparaben results in increased expression of mRNA:
- Amh, Cyp11a1, Star (PMID 28208728)

Methylparaben affects the expression of mRNA:
- Cyp11a1 (PMID 22777679)

Methylparaben results in increased secretion of protein:
- Fshb (PMID 28208728)

Effects on cell and tissue processes:
- methylparaben affects cellular respiration, in Testis, Mitochondria (PMID 33140513)
- [methylparaben results in increased follicle-stimulating hormone secretion] which results in increased secretion of FSHB protein, in Serum (PMID 28208728)
- methylparaben affects ovarian follicle development, in Ovarian Follicle (PMID 22777679)
- [methylparaben affects ovarian follicle development] which results in increased primary follicle stage, in Ovarian Follicle (PMID 22777679)
- methylparaben results in decreased ovarian follicle development, in Ovarian Follicle (PMID 28208728)
- methylparaben results in decreased reactive oxygen species metabolic process, in Plasma (PMID 24625398)
- [propylparaben co-treated with methylparaben] results in decreased vasoconstriction, in Lung, Blood Vessels (PMID 2868457)
- [propylparaben co-treated with methylparaben] results in increased vasodilation, in Lung, Blood Vessels (PMID 2868457)
